MNXR167894: reaction in the MetaNetX namespace

Reaction: sn-glycerol 3-phosphocholine (MNXM1369256) + H(+) (MNXM1) + octadecanoate (MNXM236) = 1-octadecanoyl-sn-glycero-3-phosphocholine (MNXM734086) + H2O (WATER)
Mass and charge balanced.
Compounds:
- sn-glycerol 3-phosphocholine (MNXM1369256; chebi:16870), C8H20NO6P, charge 0, SMILES C[N+](C)(C)CCOP(=O)([O-])OC[C@H](O)CO
- H(+) (MNXM1; mnx:PROTON), H, charge 1, SMILES [H+]
- octadecanoate (MNXM236; chebi:25629), C18H35O2, charge -1, SMILES CCCCCCCCCCCCCCCCCC(=O)[O-]
- 1-octadecanoyl-sn-glycero-3-phosphocholine (MNXM734086; chebi:73858), C26H54NO7P, charge 0, SMILES CCCCCCCCCCCCCCCCCC(=O)OC[C@@H](O)COP(=O)([O-])OCC[N+](C)(C)C
- H2O (WATER; mnx:WATER), H2O, charge 0, SMILES [H]O[H]

The same reaction in each source database:
- Rhea 40887: 1-octadecanoyl-sn-glycero-3-phosphocholine + H2O = octadecanoate + sn-glycerol 3-phosphocholine + H(+)
